Purine Biosynthesis (Adenine) in Methanothermobacter thermautotrophicus str. Delta H
Subsystem of Casini2022 - genome scale metabolic model (iMTD22IC) of Methanothermobacter thermautotrophicus Delta H (BioModels MODEL2211290001), a genome-scale metabolic model of Methanothermobacter thermautotrophicus str. Delta H. It holds 8 reactions and 9 genes.

1. SurE: 5'-nucleotidase (AMP), EC 3.1.3.5
   AMP + H2O <-> Adenosine + Phosphate  (cytosol)
   Genes: ISG35_06845
   KEGG R00183

2. Adenine phosphoribosyltransferase, EC 2.4.2.7
   Adenine + 5-Phospho-alpha-D-ribose 1-diphosphate <-> AMP + Diphosphate + Intracellular proton, H+_c  (cytosol)
   Genes: ISG35_06295
   KEGG R00190

3. AdkA: Adenylate kinase, EC 2.7.4.3
   AMP + ATP + Intracellular proton, H+_c -> 2 ADP  (cytosol)
   Genes: ISG35_00135 or ISG35_07970 or ISG35_07760
   KEGG R00127

4. Nucleoside-triphosphatase (ATP), EC 3.6.1.15
   ATP + H2O -> ADP + Intracellular proton, H+_c + Phosphate  (cytosol)
   Genes: ISG35_05065
   KEGG R00086

5. Nucleoside-triphosphatase (dATP), EC 3.6.1.15
   dATP, 2'-Deoxyadenosine 5'-triphosphate, Deoxyadenosine 5'-triphosphate, Deoxyadenosine triphosphate + H2O -> dADP, 2'-Deoxyadenosine 5'-diphosphate + Intracellular proton, H+_c + Phosphate  (cytosol)
   Genes: ISG35_05065

6. PurA: Adenylosuccinate synthetase, EC 6.3.4.4
   L-Aspartate + Guanosine 5'-triphosphate + 5'-IMP, ribosylhypoxanthine monophosphate, inosinate, inosine monophosphate -> Adenylosuccinate, N6-(1,2-dicarboxyethyl)-AMP + Guanosine 5'-diphosphate + 2 Intracellular proton, H+_c + Phosphate  (cytosol)
   Genes: ISG35_02840
   KEGG R01135

7. PurB: Adenylosuccinate lyase, EC 4.3.2.2
   Adenylosuccinate, N6-(1,2-dicarboxyethyl)-AMP <-> AMP + Fumarate, Fumaric acid  (cytosol)
   Genes: ISG35_07350
   KEGG R01083

8. Ndk: Nucleoside-diphosphate kinase (ATP:GDP), EC 2.7.4.6
   ATP + Guanosine 5'-diphosphate -> ADP + Guanosine 5'-triphosphate  (cytosol)
   Genes: ISG35_01180
   KEGG R00330